# ADP-specific phosphofructokinase
EC 2.7.1.146
Class: Transferases > Transferring phosphorus-containing groups > Phosphotransferases with an alcohol group as acceptor
Systematic name: ADP:D-fructose-6-phosphate 1-phosphotransferase
Also called: ADP-6-phosphofructokinase; ADP-dependent phosphofructokinase

Reaction
  ADP + D-fructose 6-phosphate = AMP + D-fructose 1,6-bisphosphate

Reactions in KEGG
  ADP + D-Fructose 6-phosphate <=> AMP + D-Fructose 1,6-bisphosphate (R05805)
  beta-D-Fructose 6-phosphate + ADP <=> beta-D-Fructose 1,6-bisphosphate + AMP (R09084)

Substrates
  ADP; D-fructose 6-phosphate

Products
  AMP; D-fructose 1,6-bisphosphate

Pathways
  Glycolysis / Gluconeogenesis (map00010)
  Pentose phosphate pathway (map00030)
  Methane metabolism (map00680)
  Metabolic pathways (map01100)
  Biosynthesis of secondary metabolites (map01110)
  Microbial metabolism in diverse environments (map01120)

Comment
  ADP can be replaced by GDP, ATP and GTP, to a limited extent. Divalent cations are necessary for activity, with Mg2+ followed by Co2+ being the most effective.

Orthologs
  ADP-dependent phosphofructokinase/glucokinase (pfkC, K00918)

History
  EC 2.7.1.146 created 2001

References
  Tuininga JE et al. Molecular and biochemical characterization of the ADP-dependent phosphofructokinase from the hyperthermophilic archaeon Pyrococcus furiosus. J Biol Chem 274:21023-8 (1999) PMID:10409652
